eps15l1b (ZFIN:ZDB-GENE-140213-1)
GO-CAM causal activity model. Organism: Danio rerio.

Annotated activities:
- eps15l1b acts causally upstream of or within T cell differentiation in thymus [mutant phenotype: PMID 26161877]